SgcC, FADH2-dependent monooxygenases (MITE MITE0000414; uniprot UPI00000BF692, genpept AAL06674.1)

Cofactors: FAD, NAD
Auxiliary enzymes: SgcE6 (Flavin reductase)
Hydroxylation of aminoacyl-S-carrier (3-chloro-β-tyrosyl-S-SgcC2) in the lidamycin pathway. Stereochemistry could not be depicted due to incompatibility with validation engine. Additional C-3-substituted substrates: iodine, bromine, chlorine, methyl, and non-substituted.

Reaction 1: hydroxylation. Hydroxylation of 3-chloro-β-tyrosyl-S-SgcC2
  *SC(=O)C(N)Cc1ccc(O)c(Cl)c1 => *SC(=O)C(N)Cc1cc(O)c(O)c(Cl)c1 (Hydroxylation of position 5) [intermediate]
  reaction SMARTS: [#7:1]-[#6:2](-[#6:11](-[#16:13]-[*])=[#8:12])-[#6:3]-[#6:4]1:[#6:10]:[#6:9]:[#6:7](-[#8:8]):[#6:6](-[Cl:15]):[#6:5]:1>>[#7:1]-[#6:2](-[#6:11](-[#16:13]-[*])=[#8:12])-[#6:3]-[#6:4]1:[#6:10]:[#6:9](-[#8]):[#6:7](-[#8:8]):[#6:6](-[Cl:15]):[#6:5]:1
  evidence: Heterologous expression, Inference from genomic data and chemical structure, In vitro assay; doi:10.1021/acs.biochem.6b00713
Reaction 2: hydroxylation. Hydroxylation of 3-iodo-β-tyrosyl-S-SgcC2.
  *SC(=O)C(N)Cc1ccc(O)c(I)c1 => *SC(=O)C(N)Cc1cc(O)c(O)c(I)c1 (Hydroxylation of position 5) [intermediate]
  reaction SMARTS: [#7:1]-[#6:2](-[#6:11](-[#16:13]-[*])=[#8:12])-[#6:3]-[#6:4]1:[#6:10]:[#6:9]:[#6:7](-[#8:8]):[#6:6](-[I:15]):[#6:5]:1>>[#7:1]-[#6:2](-[#6:11](-[#16:13]-[*])=[#8:12])-[#6:3]-[#6:4]1:[#6:10]:[#6:9](-[#8]):[#6:7](-[#8:8]):[#6:6](-[I:15]):[#6:5]:1
  evidence: Heterologous expression, Inference from genomic data and chemical structure, In vitro assay; doi:10.1021/acs.biochem.6b00713
Reaction 3: hydroxylation. Hydroxylation of 3-bromo-β-tyrosyl-S-SgcC2.
  *SC(=O)C(N)Cc1ccc(O)c(Br)c1 => *SC(=O)C(N)Cc1cc(O)c(O)c(Br)c1 (Hydroxylation of position 5) [intermediate]
  reaction SMARTS: [#7:1]-[#6:2](-[#6:11](-[#16:13]-[*])=[#8:12])-[#6:3]-[#6:4]1:[#6:10]:[#6:9]:[#6:7](-[#8:8]):[#6:6](-Br):[#6:5]:1>>[#7:1]-[#6:2](-[#6:11](-[#16:13]-[*])=[#8:12])-[#6:3]-[#6:4]1:[#6:10]:[#6:9](-[#8]):[#6:7](-[#8:8]):[#6:6](-Br):[#6:5]:1
  evidence: Heterologous expression, Inference from genomic data and chemical structure, In vitro assay; doi:10.1021/acs.biochem.6b00713
Reaction 4: hydroxylation. Hydroxylation of 3-methyl-β-tyrosyl-S-SgcC2.
  *SC(=O)C(N)Cc1ccc(O)c(C)c1 => *SC(=O)C(N)Cc1cc(C)c(O)c(O)c1 (Hydroxylation of position 5) [intermediate]
  reaction SMARTS: [#7:1]-[#6:2](-[#6:11](-[#16:13]-[*])=[#8:12])-[#6:3]-[#6:4]1:[#6:10]:[#6:9]:[#6:7](-[#8:8]):[#6:6](-[#6:15]):[#6:5]:1>>[#7:1]-[#6:2](-[#6:11](-[#16:13]-[*])=[#8:12])-[#6:3]-[#6:4]1:[#6:10]:[#6:9](-[#8]):[#6:7](-[#8:8]):[#6:6](-[#6:15]):[#6:5]:1
  evidence: Heterologous expression, Inference from genomic data and chemical structure, In vitro assay; doi:10.1021/acs.biochem.6b00713
Reaction 5: hydroxylation. Hydroxylation of β-tyrosyl-S-SgcC2.
  *SC(=O)C(N)Cc1ccc(O)cc1 => *SC(=O)C(N)Cc1ccc(O)c(O)c1 (Hydroxylation of position 5) [intermediate]
  reaction SMARTS: [#7:1]-[#6:2](-[#6:11](-[#16:13]-[*])=[#8:12])-[#6:3]-[#6:4]1:[#6:10]:[#6:9]:[#6:7](-[#8:8]):[#6:6]:[#6:5]:1>>[#7:1]-[#6:2](-[#6:11](-[#16:13]-[*])=[#8:12])-[#6:3]-[#6:4]1:[#6:10]:[#6:9](-[#8]):[#6:7](-[#8:8]):[#6:6]:[#6:5]:1
  evidence: Heterologous expression, Inference from genomic data and chemical structure, In vitro assay; doi:10.1021/acs.biochem.6b00713

References: doi:10.1021/acs.biochem.6b00713